Equation: histamine + O2 + H2O = imidazole-4-acetaldehyde + H2O2 + NH4(+)
Participants:
- histamine [histaminium]: CHEBI:58432; formula C5H10N3, charge 1; SMILES [NH3+]CCc1c[nH]cn1
- O2 [dioxygen]: CHEBI:15379; formula O2, charge 0; SMILES O=O
- H2O [water]: CHEBI:15377; formula H2O, charge 0; SMILES O
- imidazole-4-acetaldehyde: CHEBI:27398; formula C5H6N2O, charge 0; SMILES O=CCc1c[nH]cn1
- H2O2 [hydrogen peroxide]: CHEBI:16240; formula H2O2, charge 0; SMILES OO
- NH4(+) [ammonium]: CHEBI:28938; formula H4N, charge 1; SMILES [NH4+]
Reaction SMILES (left to right): [NH3+]CCC1=CNC=N1.O=O.[H]O[H]>>O=CCC1=CNC=N1.[H]OO[H].[H][N+]([H])([H])[H]
Status: approved, chemically balanced.
Specific form of: a primary methyl amine + O2 + H2O = an aldehyde + H2O2 + NH4(+) (RHEA:16153)

Enzymes curated in Swiss-Prot (8 proteins, 7 organisms):
- Heliotropium indicum (Indian heliotrope): HSO (A0A8T9EMC0; physiological direction left-to-right; experimental; PMID:35212762); AO2 (A0A8T9EMJ1; physiological direction left-to-right; experimental; PMID:35212762)
- Homo sapiens (Human): AOC1 (P19801; physiological direction left-to-right; experimental; PMID:12072962)
- Arthrobacter globiformis: (Q59118; by similarity)
- Aspergillus niger: AO-I (Q12556; by similarity)
- Mus musculus (Mouse): Aoc1 (Q8JZQ5; physiological direction left-to-right; by similarity)
- Rattus norvegicus (Rat): Aoc1 (P36633; physiological direction left-to-right; by similarity)
- Sus scrofa (Pig): AOC1 (Q9TRC7; physiological direction left-to-right; by similarity)

Literature: PMID:12072962, PMID:8182053, PMID:10668504, PMID:182134

Enzyme classification: EC 1.4.3.22, diamine oxidase
Gene Ontology function: GO:0052598 histamine oxidase activity
Cross-references: Reactome R-HSA-5696131.2; MetaCyc RXN-9600; KEGG R02150
Rhea entry RHEA:25625.
